# para-Anisidine
KEGG compound C19326
Also called: 1-Amino-4-methoxybenzene

Properties
- Formula: C7H9NO
- Exact mass: 123.0684
- Mol weight: 123.15

Cross-references
- CAS: 104-94-9
- PubChem: 124489998
- ChEBI: 82388
- PDB-CCD: O8U[PDBj]
